Left side:
- 1-hexadecanoylglycerone 3-phosphate [1-palmitoylglycerone 3-phosphate(2−)]: CHEBI:58303; formula C19H35O7P, charge -2; SMILES CCCCCCCCCCCCCCCC(=O)OCC(=O)COP(=O)([O-])[O-]
- (9Z)-octadecenoate [oleate]: CHEBI:30823; formula C18H33O2, charge -1; SMILES CCCCCCCC/C=C\CCCCCCCC(=O)[O-]
Right side:
- 1-(9Z)-octadecenoylglycerone 3-phosphate [1-oleoylglycerone 3-phosphate(2−)]: CHEBI:77492; formula C21H37O7P, charge -2; SMILES CCCCCCCC/C=C\CCCCCCCC(=O)OCC(=O)COP(=O)([O-])[O-]
- hexadecanoate: CHEBI:7896; formula C16H31O2, charge -1; SMILES CCCCCCCCCCCCCCCC(=O)[O-]
Reaction SMILES (left to right): CCCCCCCCCCCCCCCC(=O)OCC(=O)COP(=O)([O-])[O-].CCCCCCCC/C=C\CCCCCCCC(=O)[O-]>>CCCCCCCC/C=C\CCCCCCCC(=O)OCC(=O)COP(=O)([O-])[O-].CCCCCCCCCCCCCCCC(=O)[O-]
Status: approved, chemically balanced.

Literature: PMID:836271

These participants make up RHEA:40751: 1-hexadecanoylglycerone 3-phosphate + (9Z)-octadecenoate = 1-(9Z)-octadecenoylglycerone 3-phosphate + hexadecanoate
